Pathway figure: Mechanistic insights into TNFR1/MADD death domains in Alzheimer’s disease through conformational molecular dynamic analysis
Paper: Mechanistic insights into TNFR1/MADD death domains in Alzheimer’s disease through conformational molecular dynamic analysis. Mubashir Hassan, et al. Sci Rep. 2021;11:12256. PMC8192743, F12
Possible Homo sapiens genes, matched automatically to the figure's text: TLR4, TRADD, MYD88, TNF, TRAF6

Caption: NFkB is the major cascade cross talked by TNF signaling. TNF mechanistic signaling occurs primarily via its TNFR1 and TNFR2 receptors ubiquitously expressed in brain tissues in AD patients. The extracellular domain of TNF receptors is immediately characterized by the presence of cysteine-rich CCG domains that mediate the specific ligand receptor interaction. Other transcription factors such as p38 and c-Jun terminal kinase (JNK) is also activated through downstream regulation of TRAF2 and RIPK1. TRADD uses its death domains to bind to the TNFR1 complex where it is most likely to express as a scaffold to recruit TRAF proteins and FADD. MAPK signaling is also mediated through downstream stimulation of TNFR1 and TRAF 3. Upon activation of a subset of neuronal inflammation superfamily, TRAF 3 is degraded. This event causes the activation of MAP3K14, interleukin-1 and Toll-like receptors pathway and subsequent activation of IKK alpha unit which upregulates the alternative NFkB signaling.
